MNXR117352: N-acetylphosphatidylethanolamine-hydrolyzing phospholipase D

Reaction: a phosphatidate (MNXM1107831) + an N-acylethanolamine (MNXM1108255) = an N-acylphosphatidylethanolamine (MNXM739010) + H2O (WATER)
Not balanced or not checked.
Compounds:
- a phosphatidate (MNXM1107831; metacycM:L-PHOSPHATIDATE), C5H5O8P*2, charge -2, SMILES [*]C(=O)OC[C@H](COP(=O)([O-])[O-])OC([*])=O
- an N-acylethanolamine (MNXM1108255; metacycM:N-Acylethanolamines), C3H6NO2*, charge 0, SMILES [*]C(=O)NCCO
- an N-acylphosphatidylethanolamine (MNXM739010; metacycM:N-Acylphosphatidylethanolamines), C8H10NO9P*3, charge -1, SMILES [*]C(=O)NCCOP(=O)([O-])OC[C@@H](COC([*])=O)OC([*])=O
- H2O (WATER; mnx:WATER), H2O, charge 0, SMILES [H]O[H]
EC numbers: 3.1.4.54 (N-acetylphosphatidylethanolamine-hydrolyzing phospholipase D)

The same reaction in each source database:
- MetaCyc RXN-12116: an N-acylphosphatidylethanolamine + H2O => an N-acylethanolamine + a phosphatidate + H+
